cellulase (GH45) (EC 3.2.1.4): catalytic mechanism

Endoglucanase V (EGV) from Humicola insolens is a cellulase, catalysing the hydrolysis of the beta-(1,4) glycosidic bond of cellulose. Although the active site resembles lysozyme, with six hexose binding sites and similarly placed acidic residues, the enzymes are structurally different and produce products with different stereochemistries. It is a member of the glycoside hydrolase family 45.
Reference protein: Endoglucanase-5,  (P43316) of Mycothermus thermophilus (Soft-rot fungus) (Humicola insolens)
Reaction: water (CHEBI:15377) + cellotetraose (CHEBI:62974) => 2 cellobiose (CHEBI:17057)

Catalytic residues:
- Asp10 (Asp10 in PDB 2eng chain A, CATH 2.40.40.10): activator, increase nucleophilicity, proton acceptor, proton donor
- Asp121 (Asp121 in PDB 2eng chain A, CATH 2.40.40.10): promote heterolysis, proton acceptor, proton donor

Mechanism proposal 1 (rating 3 of 3): Asp 10 activates a water molecule via general base catalysis. The activated water can attack the electrophilic acetal carbon as hydroxide. SN2-type displacement of the linking oxygen occurs, with a protonated Asp 121 acting as a general acid donor to the oxygen. The products are a hemiacetal and secondary alcohol.
Step 1. Asp10 activates a water molecule which attacks the anomeric carbon causing the cleavage of the glycosidic bond upon protonation by Asp121.
Step 2. Inferred step- active site regenerated.
Chemical components: inferred reaction step, overall product formed, bimolecular nucleophilic substitution, hydrolysis, native state of enzyme regenerated, overall reactant used, proton transfer
References: Structure determination and refinement of the Humicola insolens endoglucanase V at 1.5 Å Resolution (PMID:15299721); Structure and function of endoglucanase V (PMID:8377830); doi:10.1016/S0022-2836(03)00467-4
